Ubiquinone biosynthesis in Roseobacter denitrificans (strain ATCC 33942 / OCh 114) (Erythrobacter sp. (strain OCh 114)) (Roseobacter denitrificans)

Class: Cofactor biosynthesis

Member: Ubiquinone/menaquinone biosynthesis C-methyltransferase UbiE, gene ubiE (RD1_0203), UniProt Q16DL1, EC 2.1.1.163, 2.1.1.201
  a 2-demethylmenaquinol + S-adenosyl-L-methionine = a menaquinol + S-adenosyl-L-homocysteine + H(+) [RHEA:42640]
  a 2-methoxy-6-(all-trans-polyprenyl)benzene-1,4-diol + S-adenosyl-L-methionine = a 5-methoxy-2-methyl-3-(all-trans-polyprenyl)benzene-1,4-diol + S-adenosyl-L-homocysteine + H(+) [RHEA:28286]
  Evidence for the pathway: by sequence model
Member: Ubiquinone biosynthesis O-methyltransferase, gene ubiG (RD1_0392), UniProt Q16D32, EC 2.1.1.222, 2.1.1.64
  a 3-demethylubiquinol + S-adenosyl-L-methionine = a ubiquinol + S-adenosyl-L-homocysteine + H(+) [RHEA:44380]
  a 3-(all-trans-polyprenyl)benzene-1,2-diol + S-adenosyl-L-methionine = a 2-methoxy-6-(all-trans-polyprenyl)phenol + S-adenosyl-L-homocysteine + H(+) [RHEA:31411]
  Evidence for the pathway: by sequence model
